Paired box protein Pax-6 (gene PAX6, UniProt P26367, HMDBP13589); also called Aniridia type II protein, Oculorhombin

Organism: Homo sapiens
Specific function: Transcription factor with important functions in the development of the eye, nose, central nervous system and pancreas. Required for the differentiation of pancreatic islet alpha cells (By similarity). Competes with PAX4 in binding to a common element in the glucagon, insulin and somatostatin promoters. Regulates specification of the ventral neuron subtypes by establishing the correct progenitor domains (By similarity). Acts as a transcriptional repressor of NFATC1-mediated gene expression (By similarity).
Domains: Homeobox (PF00046), PAX (PF00292)

Associated metabolites:
Glucagon

Pathways:
Maturity onset diabetes of the young (map04950); Signaling pathways regulating pluripotency of stem cells (map04550)

Gene Ontology:
Biological process: positive regulation of core promoter binding; pancreatic A cell development; iris morphogenesis; cornea development in camera-type eye; anatomical structure development; negative regulation of neurogenesis; positive regulation of transcription from RNA polymerase II promoter; regulation of transcription from RNA polymerase II promoter; neuron fate commitment; eye development; ventral spinal cord development; central nervous system development; positive regulation of transcription, DNA-dependent; negative regulation of transcription from RNA polymerase II promoter; visual perception; positive regulation of gene expression; blood vessel development; response to wounding; organ morphogenesis; glucose homeostasis
Cellular component: cytoplasm; nucleoplasm; cytosol; chromatin; nucleus
Molecular function: histone acetyltransferase binding; protein kinase binding; R-SMAD binding; transcription regulatory region sequence-specific DNA binding; sequence-specific double-stranded DNA binding; DNA-binding transcription factor activity, RNA polymerase II-specific; DNA binding; transcription factor binding; RNA polymerase II core promoter proximal region sequence-specific DNA binding; sequence-specific DNA binding transcription factor activity

References:
PMID 15489334, PMID 18669648, PMID 17974005, PMID 16554811, PMID 20068231, PMID 1684738, PMID 1345175, PMID 7958875, PMID 7668281, PMID 19414065, PMID 24290376, PMID 10346815, PMID 8364574, PMID 8162071, PMID 8640214, PMID 9147640, PMID 9792406, PMID 9538891, PMID 9856761, PMID 10234503, PMID 9931324, PMID 10955655, PMID 10737978, PMID 11553050, PMID 11309364, PMID 11826019, PMID 12721955, PMID 12634864, PMID 16493447, PMID 17595013, PMID 21850189, PMID 24033328